Chrysanthemic acid (cpd06733) in ModelSEED biochemistry

formula C10H15O2, charge -1, mass 167.0; SMILES CC(C)=C[C@@H]1[C@@H](C(=O)[O-])C1(C)C; InChIKey XLOPRKKSAJMMEW-SFYZADRCSA-M

Synonyms: (+)-trans-chrysanthemate; (1R)-trans-chrysanthemate; (1R)-trans-chrysanthemic acid; (1R,3R)-chrysanthemate; (1R,3R)-2,2-dimethyl-3-(2-methylprop-1-en-1-yl)cyclopropanecarboxylate; (R,R)-chrysanthemate; trans-chrysanthemate

KEGG C09842; MetaCyc CPD-13662; ChEBI 143900

Formed in:
- H2O + Chrysanthemyl diphosphate => PPi + Chrysanthemic acid (rxn23096)
- H2O + Pyrethrin I => H+ + Chrysanthemic acid + (S)-pyrethrolone (rxn23098)
- H2O + NAD + (1R,3R)-chrysanthemal => NADH + 2 H+ + Chrysanthemic acid (rxn54916)
- H2O + NADP + (1R,3R)-chrysanthemal => NADPH + 2 H+ + Chrysanthemic acid (rxn54918)
- H2O + NAD-P-OR-NOP + (1R,3R)-chrysanthemal <=> 2 H+ + Chrysanthemic acid + NADH-P-OR-NOP (rxn59888)
Consumed in:
- ATP + CoA + Chrysanthemic acid <=> PPi + AMP + (1R,3R)-chrysanthemoyl CoA (rxn60540)